Relations of Homo sapiens RFX2 in Comparative Toxicogenomics Database, through Pathway Commons
Gene-to-gene relations here were derived automatically, often by joining two papers through a shared chemical. They need not mean that one gene acts on the other.

RFX2 has its expression controlled by NOG [PMID 27188386].
RFX2 is affected by 17beta-estradiol [PMID 31614463]; Aflatoxin B2 alpha [PMID 30157460]; N(alpha)-methyl-L-tryptophan [PMID 31054353]; Resveratrol [PMID 25311616]; aflatoxin B1 [PMID 30157460]; benzo[a]pyrene [PMID 22228805, 27901495, 30157460, 32234424]; benzo[e]pyrene [PMID 30157460]; cisplatin [PMID 27392435]; cyclosporin A [PMID 20106945]; dorsomorphin [PMID 27188386]; mercury dibromide [PMID 26272509, 27188386]; methapyrilene [PMID 30157460]; p-chloromercuribenzoic acid [PMID 26272509, 27188386]; paracetamol [PMID 29067470, 33387578]; phenylmercury acetate [PMID 26272509, 27188386]; silicon dioxide [PMID 25895662]; trichostatin A [PMID 28542535]; urethane [PMID 28818685]; valproic acid [PMID 15901671, 25979313, 26272509, 27188386, 28001369].